One subsystem of Oliveira2022 - GSM Model of the Xylella fastidiosa’s_iMS508 (BioModels MODEL2205020002), a genome-scale metabolic model of Xylella fastidiosa: 12 reactions and 20 genes.

reaction | equation | compartment | EC | gene rule | PMID
Isocitrate<=>cis-Aconitate+H2O | Isocitrate <=> cis-Aconitate + H2O | cytoplasmic | 4.2.1.3 | B9J09_RS01290 or B9J09_RS01305 or B9J09_RS08440 | -
Citrate<=>cis-Aconitate+H2O | Citrate <=> cis-Aconitate + H2O | cytoplasmic | 4.2.1.3 | B9J09_RS01290 or B9J09_RS01305 or B9J09_RS08440 | -
(S)-Malate<=>Fumarate+H2O | (S)-Malate <=> Fumarate + H2O | cytoplasmic | 4.2.1.2 | B9J09_RS07090 or B9J09_RS05675 | -
Succinate+FAD<=>Fumarate+FADH2 | Succinate + FAD <=> Fumarate + FADH2 | cytoplasmic | 1.3.5.1 | B9J09_RS09305 and B9J09_RS09295 and B9J09_RS09290 | -
Isocitrate+NADP+<=>Oxalosuccinate+NADPH+H+ | NADP+ + Isocitrate <=> Oxalosuccinate + NADPH + H+ | cytoplasmic | 1.1.1.42 | B9J09_RS11530 | -
Oxalosuccinate<=>2-Oxoglutarate+CO2 | Oxalosuccinate <=> CO2 + 2-Oxoglutarate | cytoplasmic | 1.1.1.42 | B9J09_RS11530 | -
Isocitrate+NAD+<=>2-Oxoglutarate+CO2+NADH+H+ | Isocitrate + NAD+ <=> CO2 + NADH + H+ + 2-Oxoglutarate | cytoplasmic | 1.1.1.286, 1.1.1.41 | B9J09_RS11085 | -
2-Oxoglutarate+CoA+NAD+<=>Succinyl-CoA+CO2+NADH+H+ | CoA + NAD+ + 2-Oxoglutarate <=> Succinyl-CoA + CO2 + NADH + H+ | cytoplasmic | 2.3.1.61, 1.2.4.2, 1.8.1.4 | (B9J09_RS07110 and B9J09_RS07115 and B9J09_RS10170) or (B9J09_RS07110 and B9J09_RS07115 and B9J09_RS07125) | -
ATP+Succinate+CoA<=>ADP+Orthophosphate+Succinyl-CoA | Succinate + CoA + ATP <=> Succinyl-CoA + ADP + Orthophosphate | cytoplasmic | 6.2.1.5 | B9J09_RS10855 and sucD | -
Pyruvate+CoA+NAD+=>Acetyl-CoA+CO2+NADH+H+ | CoA + NAD+ + Pyruvate => CO2 + NADH + H+ + Acetyl-CoA | cytoplasmic | 2.3.1.12, 1.2.4.1, 1.8.1.4 | (B9J09_RS02605 and B9J09_RS10170 and B9J09_RS10165) or (B9J09_RS02605 and B9J09_RS07125 and B9J09_RS10165) | -
Acetyl-CoA+H2O+Oxaloacetate=>Citrate+CoA | Oxaloacetate + H2O + Acetyl-CoA => CoA + Citrate | cytoplasmic | 2.3.3.16 | gltA | -
(S)-Malate+NAD+<=>Oxaloacetate+NADH+H+ | (S)-Malate + NAD+ <=> Oxaloacetate + NADH + H+ | cytoplasmic | 1.1.1.299, 1.1.1.37 | B9J09_RS08665 | -

Subsystem: Citrate cycle (TCA cycle)